Ionomycin (part 13 of 18)
Oryctolagus cuniculus, Comparative Toxicogenomics Database, MeSH D015759

- [Tetradecanoylphorbol Acetate co-treated with Ionomycin] affects the expression of PRDM1 mRNA (PMID 25613284)
- [Tetradecanoylphorbol Acetate co-treated with Ionomycin] results in increased expression of PRDM13 mRNA (PMID 25613284)
- [Tetradecanoylphorbol Acetate co-treated with Ionomycin] results in decreased expression of PRDM2 mRNA (PMID 25613284)
- [Tetradecanoylphorbol Acetate co-treated with Ionomycin] results in increased expression of PRDX3 mRNA (PMID 25613284)
- [Tetradecanoylphorbol Acetate co-treated with Ionomycin] results in increased expression of PRDX4 mRNA (PMID 25613284)
- [Tetradecanoylphorbol Acetate co-treated with Ionomycin] results in increased expression of PRELID2 mRNA (PMID 25613284)
- [Tetradecanoylphorbol Acetate co-treated with Ionomycin] results in increased expression of PREP mRNA (PMID 25613284)
- [Tetradecanoylphorbol Acetate co-treated with Ionomycin] affects the expression of PRF1 mRNA (PMID 25613284)
- [Tetradecanoylphorbol Acetate co-treated with Ionomycin] results in decreased expression of PRG2 mRNA (PMID 25613284)
- [Tetradecanoylphorbol Acetate co-treated with Ionomycin] results in decreased expression of PRG3 mRNA (PMID 25613284)
- [Tetradecanoylphorbol Acetate co-treated with Ionomycin] results in decreased expression of PRG4 mRNA (PMID 25613284)
- [Tetradecanoylphorbol Acetate co-treated with Ionomycin] results in increased expression of PRIM1 mRNA (PMID 25613284)
- [Tetradecanoylphorbol Acetate co-treated with Ionomycin] results in decreased expression of PRKACB mRNA (PMID 25613284)
- [Tetradecanoylphorbol Acetate co-treated with Ionomycin] results in decreased expression of PRKAG2 mRNA (PMID 25613284)
- [Tetradecanoylphorbol Acetate co-treated with Ionomycin] results in increased expression of PRKAR2A mRNA (PMID 25613284)
- [Tetradecanoylphorbol Acetate co-treated with Ionomycin] results in increased expression of PRKAR2B mRNA (PMID 25613284)
- [Tetradecanoylphorbol Acetate co-treated with Ionomycin] results in decreased expression of PRKCB mRNA (PMID 25613284)
- [Tetradecanoylphorbol Acetate co-treated with Ionomycin] results in decreased expression of PRKCD mRNA (PMID 25613284)
- [Tetradecanoylphorbol Acetate co-treated with Ionomycin] results in decreased expression of PRKCE mRNA (PMID 25613284)
- [Tetradecanoylphorbol Acetate co-treated with Ionomycin] results in decreased expression of PRKCG mRNA (PMID 25613284)
- [Tetradecanoylphorbol Acetate co-treated with Ionomycin] results in decreased expression of PRKCH mRNA (PMID 25613284)
- [Tetradecanoylphorbol Acetate co-treated with Ionomycin] results in decreased expression of PRKD2 mRNA (PMID 25613284)
- [Tetradecanoylphorbol Acetate co-treated with Ionomycin] results in decreased expression of PRKRA mRNA (PMID 25613284)
- [Tetradecanoylphorbol Acetate co-treated with Ionomycin] results in increased expression of PRMT1 mRNA (PMID 25613284)
- [Tetradecanoylphorbol Acetate co-treated with Ionomycin] results in decreased expression of PRMT2 mRNA (PMID 25613284)
- [Tetradecanoylphorbol Acetate co-treated with Ionomycin] results in increased expression of PRMT3 mRNA (PMID 25613284)
- [Tetradecanoylphorbol Acetate co-treated with Ionomycin] results in increased expression of PRMT5 mRNA (PMID 25613284)
- [Tetradecanoylphorbol Acetate co-treated with Ionomycin] results in increased expression of PRMT7 mRNA (PMID 25613284)
- [Tetradecanoylphorbol Acetate co-treated with Ionomycin] results in decreased expression of PRMT9 mRNA (PMID 25613284)
- [Tetradecanoylphorbol Acetate co-treated with Ionomycin] affects the expression of PROK2 mRNA (PMID 25613284)
- [Tetradecanoylphorbol Acetate co-treated with Ionomycin] results in increased expression of PRPF3 mRNA (PMID 25613284)
- [Tetradecanoylphorbol Acetate co-treated with Ionomycin] results in increased expression of PRPF31 mRNA (PMID 25613284)
- [Tetradecanoylphorbol Acetate co-treated with Ionomycin] results in increased expression of PRPF40A mRNA (PMID 25613284)
- [Tetradecanoylphorbol Acetate co-treated with Ionomycin] affects the expression of PRR11 mRNA (PMID 25613284)
- [Tetradecanoylphorbol Acetate co-treated with Ionomycin] results in decreased expression of PRR13 mRNA (PMID 25613284)
- [Tetradecanoylphorbol Acetate co-treated with Ionomycin] results in decreased expression of PRR15 mRNA (PMID 25613284)
- [Tetradecanoylphorbol Acetate co-treated with Ionomycin] results in decreased expression of PRR16 mRNA (PMID 25613284)
- [Tetradecanoylphorbol Acetate co-treated with Ionomycin] results in decreased expression of PRRC2B mRNA (PMID 25613284)
- [Tetradecanoylphorbol Acetate co-treated with Ionomycin] results in increased expression of PRRG4 mRNA (PMID 25613284)
- [Tetradecanoylphorbol Acetate co-treated with Ionomycin] results in decreased expression of PRTG mRNA (PMID 25613284)
- [Tetradecanoylphorbol Acetate co-treated with Ionomycin] results in increased expression of PRXL2A mRNA (PMID 25613284)
- [Tetradecanoylphorbol Acetate co-treated with Ionomycin] results in decreased expression of PSAP mRNA (PMID 25613284)
- [Tetradecanoylphorbol Acetate co-treated with Ionomycin] results in increased expression of PSAT1 mRNA (PMID 25613284)
- [Tetradecanoylphorbol Acetate co-treated with Ionomycin] results in decreased expression of PSEN1 mRNA (PMID 25613284)
- [Tetradecanoylphorbol Acetate co-treated with Ionomycin] results in decreased expression of PSEN2 mRNA (PMID 25613284)
- [Tetradecanoylphorbol Acetate co-treated with Ionomycin] results in decreased expression of PSENEN mRNA (PMID 25613284)
- [Tetradecanoylphorbol Acetate co-treated with Ionomycin] results in decreased expression of PSIP1 mRNA (PMID 25613284)
- [Tetradecanoylphorbol Acetate co-treated with Ionomycin] results in decreased expression of PSKH1 mRNA (PMID 25613284)
- [Tetradecanoylphorbol Acetate co-treated with Ionomycin] results in increased expression of PSMA2 mRNA (PMID 25613284)
- [Tetradecanoylphorbol Acetate co-treated with Ionomycin] results in increased expression of PSMA3 mRNA (PMID 25613284)
- [Tetradecanoylphorbol Acetate co-treated with Ionomycin] results in increased expression of PSMA4 mRNA (PMID 25613284)
- [Tetradecanoylphorbol Acetate co-treated with Ionomycin] results in increased expression of PSMA5 mRNA (PMID 25613284)
- [Tetradecanoylphorbol Acetate co-treated with Ionomycin] results in increased expression of PSMA6 mRNA (PMID 25613284)
- [Tetradecanoylphorbol Acetate co-treated with Ionomycin] results in increased expression of PSMA7 mRNA (PMID 25613284)
- [Tetradecanoylphorbol Acetate co-treated with Ionomycin] results in increased expression of PSMB1 mRNA (PMID 25613284)
- [Tetradecanoylphorbol Acetate co-treated with Ionomycin] results in decreased expression of PSMB10 mRNA (PMID 25613284)
- [Tetradecanoylphorbol Acetate co-treated with Ionomycin] results in increased expression of PSMB2 mRNA (PMID 25613284)
- [Tetradecanoylphorbol Acetate co-treated with Ionomycin] results in increased expression of PSMB3 mRNA (PMID 25613284)
- [Tetradecanoylphorbol Acetate co-treated with Ionomycin] results in increased expression of PSMB4 mRNA (PMID 25613284)
- [Tetradecanoylphorbol Acetate co-treated with Ionomycin] results in increased expression of PSMB5 mRNA (PMID 25613284)
- [Tetradecanoylphorbol Acetate co-treated with Ionomycin] results in decreased expression of PSMB8 mRNA (PMID 25613284)
- [Tetradecanoylphorbol Acetate co-treated with Ionomycin] affects the expression of PSMB9 mRNA (PMID 25613284)
- [Tetradecanoylphorbol Acetate co-treated with Ionomycin] results in increased expression of PSMC3IP mRNA (PMID 25613284)
- [Tetradecanoylphorbol Acetate co-treated with Ionomycin] results in increased expression of PSMC4 mRNA (PMID 25613284)
- [Tetradecanoylphorbol Acetate co-treated with Ionomycin] results in increased expression of PSMC6 mRNA (PMID 25613284)
- [Tetradecanoylphorbol Acetate co-treated with Ionomycin] results in increased expression of PSMD11 mRNA (PMID 25613284)
- [Tetradecanoylphorbol Acetate co-treated with Ionomycin] results in increased expression of PSMD12 mRNA (PMID 25613284)
- [Tetradecanoylphorbol Acetate co-treated with Ionomycin] results in increased expression of PSMD14 mRNA (PMID 25613284)
- [Tetradecanoylphorbol Acetate co-treated with Ionomycin] results in increased expression of PSMD2 mRNA (PMID 25613284)
- [Tetradecanoylphorbol Acetate co-treated with Ionomycin] results in increased expression of PSMD3 mRNA (PMID 25613284)
- [Tetradecanoylphorbol Acetate co-treated with Ionomycin] results in increased expression of PSMD5 mRNA (PMID 25613284)
- [Tetradecanoylphorbol Acetate co-treated with Ionomycin] results in increased expression of PSMD6 mRNA (PMID 25613284)
- [Tetradecanoylphorbol Acetate co-treated with Ionomycin] results in increased expression of PSMD7 mRNA (PMID 25613284)
- [Tetradecanoylphorbol Acetate co-treated with Ionomycin] results in decreased expression of PSME1 mRNA (PMID 25613284)
- [Tetradecanoylphorbol Acetate co-treated with Ionomycin] results in decreased expression of PSME2 mRNA (PMID 25613284)
- [Tetradecanoylphorbol Acetate co-treated with Ionomycin] results in decreased expression of PSME3IP1 mRNA (PMID 25613284)
- [Tetradecanoylphorbol Acetate co-treated with Ionomycin] results in increased expression of PSMG1 mRNA (PMID 25613284)
- [Tetradecanoylphorbol Acetate co-treated with Ionomycin] results in increased expression of PSMG2 mRNA (PMID 25613284)
- [Tetradecanoylphorbol Acetate co-treated with Ionomycin] results in increased expression of PSMG4 mRNA (PMID 25613284)
- [Tetradecanoylphorbol Acetate co-treated with Ionomycin] results in increased expression of PSORS1C2 mRNA (PMID 25613284)
- [Tetradecanoylphorbol Acetate co-treated with Ionomycin] results in decreased expression of PSTPIP1 mRNA (PMID 25613284)
- [Tetradecanoylphorbol Acetate co-treated with Ionomycin] results in decreased expression of PSTPIP2 mRNA (PMID 25613284)
- [Tetradecanoylphorbol Acetate co-treated with Ionomycin] results in decreased expression of PTAFR mRNA (PMID 25613284)
- [Tetradecanoylphorbol Acetate co-treated with Ionomycin] results in increased expression of PTCD1 mRNA (PMID 25613284)
- [Tetradecanoylphorbol Acetate co-treated with Ionomycin] results in decreased expression of PTEN mRNA (PMID 25613284)
- [Tetradecanoylphorbol Acetate co-treated with Ionomycin] results in decreased expression of PTER mRNA (PMID 25613284)
- [Tetradecanoylphorbol Acetate co-treated with Ionomycin] results in decreased expression of PTGER4 mRNA (PMID 25613284)
- [Tetradecanoylphorbol Acetate co-treated with Ionomycin] results in decreased expression of PTGFRN mRNA (PMID 25613284)
- [Tetradecanoylphorbol Acetate co-treated with Ionomycin] results in increased expression of PTGIR mRNA (PMID 25613284)
- [Tetradecanoylphorbol Acetate co-treated with Ionomycin] results in decreased expression of PTGR1 mRNA (PMID 25613284)
- [Tetradecanoylphorbol Acetate co-treated with Ionomycin] results in increased expression of PTGR2 mRNA (PMID 25613284)
- [Tetradecanoylphorbol Acetate co-treated with Ionomycin] results in increased expression of PTGR3 mRNA (PMID 25613284)
- [Tetradecanoylphorbol Acetate co-treated with Ionomycin] results in increased expression of PTHLH mRNA (PMID 25613284)
- [Tetradecanoylphorbol Acetate co-treated with Ionomycin] results in decreased expression of PTK2B mRNA (PMID 25613284)
- [Tetradecanoylphorbol Acetate co-treated with Ionomycin] results in increased expression of PTP4A1 mRNA (PMID 25613284)
- [Tetradecanoylphorbol Acetate co-treated with Ionomycin] results in increased expression of PTPDC1 mRNA (PMID 25613284)
- [Tetradecanoylphorbol Acetate co-treated with Ionomycin] results in increased expression of PTPN1 mRNA (PMID 25613284)
- [Tetradecanoylphorbol Acetate co-treated with Ionomycin] results in increased expression of PTPN11 mRNA (PMID 25613284)
- [Tetradecanoylphorbol Acetate co-treated with Ionomycin] results in decreased expression of PTPN12 mRNA (PMID 25613284)
- [Tetradecanoylphorbol Acetate co-treated with Ionomycin] results in decreased expression of PTPN18 mRNA (PMID 25613284)
- [Tetradecanoylphorbol Acetate co-treated with Ionomycin] results in increased expression of PTPN2 mRNA (PMID 25613284)
- [Tetradecanoylphorbol Acetate co-treated with Ionomycin] affects the expression of PTPN23 mRNA (PMID 25613284)
- [Tetradecanoylphorbol Acetate co-treated with Ionomycin] results in decreased expression of PTPN7 mRNA (PMID 25613284)
- [Tetradecanoylphorbol Acetate co-treated with Ionomycin] results in decreased expression of PTPN9 mRNA (PMID 25613284)
- [Tetradecanoylphorbol Acetate co-treated with Ionomycin] results in decreased expression of PTPRA mRNA (PMID 25613284)
- [Tetradecanoylphorbol Acetate co-treated with Ionomycin] results in decreased expression of PTPRC mRNA (PMID 25613284)
- [Tetradecanoylphorbol Acetate co-treated with Ionomycin] results in decreased expression of PTPRJ mRNA (PMID 25613284)
- [Tetradecanoylphorbol Acetate co-treated with Ionomycin] results in increased expression of PTPRK mRNA (PMID 25613284)
- [Tetradecanoylphorbol Acetate co-treated with Ionomycin] results in increased expression of PTRH1 mRNA (PMID 25613284)
- [Tetradecanoylphorbol Acetate co-treated with Ionomycin] results in increased expression of PTRH2 mRNA (PMID 25613284)
- [Tetradecanoylphorbol Acetate co-treated with Ionomycin] results in decreased expression of PTS mRNA (PMID 25613284)
- [Tetradecanoylphorbol Acetate co-treated with Ionomycin] affects the expression of PTTG1IP mRNA (PMID 25613284)
- [Tetradecanoylphorbol Acetate co-treated with Ionomycin] results in decreased expression of PTX3 mRNA (PMID 25613284)
- [Tetradecanoylphorbol Acetate co-treated with Ionomycin] results in decreased expression of PURA mRNA (PMID 25613284)
- [Tetradecanoylphorbol Acetate co-treated with Ionomycin] results in increased expression of PURB mRNA (PMID 25613284)
- [Tetradecanoylphorbol Acetate co-treated with Ionomycin] results in increased expression of PUS1 mRNA (PMID 25613284)
- [Tetradecanoylphorbol Acetate co-treated with Ionomycin] results in increased expression of PWP1 mRNA (PMID 25613284)
- [Tetradecanoylphorbol Acetate co-treated with Ionomycin] results in decreased expression of PXK mRNA (PMID 25613284)
- [Tetradecanoylphorbol Acetate co-treated with Ionomycin] results in increased expression of PYCR2 mRNA (PMID 25613284)
- [Tetradecanoylphorbol Acetate co-treated with Ionomycin] results in decreased expression of PYGB mRNA (PMID 25613284)
- [Tetradecanoylphorbol Acetate co-treated with Ionomycin] results in decreased expression of PYGL mRNA (PMID 25613284)
- [Tetradecanoylphorbol Acetate co-treated with Ionomycin] results in increased expression of PYROXD1 mRNA (PMID 25613284)
- [Tetradecanoylphorbol Acetate co-treated with Ionomycin] results in increased expression of PYY mRNA (PMID 25613284)
- [Tetradecanoylphorbol Acetate co-treated with Ionomycin] results in increased expression of QSER1 mRNA (PMID 25613284)
- [Tetradecanoylphorbol Acetate co-treated with Ionomycin] results in increased expression of QTRT2 mRNA (PMID 25613284)
- [Tetradecanoylphorbol Acetate co-treated with Ionomycin] results in decreased expression of R3HCC1L mRNA (PMID 25613284)
- [Tetradecanoylphorbol Acetate co-treated with Ionomycin] affects the expression of RAB11FIP1 mRNA (PMID 25613284)
- [Tetradecanoylphorbol Acetate co-treated with Ionomycin] results in increased expression of RAB11FIP2 mRNA (PMID 25613284)
- [Tetradecanoylphorbol Acetate co-treated with Ionomycin] results in increased expression of RAB11FIP4 mRNA (PMID 25613284)
- [Tetradecanoylphorbol Acetate co-treated with Ionomycin] results in decreased expression of RAB13 mRNA (PMID 25613284)
- [Tetradecanoylphorbol Acetate co-treated with Ionomycin] results in decreased expression of RAB18 mRNA (PMID 25613284)
- [Tetradecanoylphorbol Acetate co-treated with Ionomycin] results in increased expression of RAB21 mRNA (PMID 25613284)
- [Tetradecanoylphorbol Acetate co-treated with Ionomycin] results in decreased expression of RAB25 mRNA (PMID 25613284)
- [Tetradecanoylphorbol Acetate co-treated with Ionomycin] results in decreased expression of RAB27A mRNA (PMID 25613284)
- [Tetradecanoylphorbol Acetate co-treated with Ionomycin] affects the expression of RAB30 mRNA (PMID 25613284)
- [Tetradecanoylphorbol Acetate co-treated with Ionomycin] results in decreased expression of RAB37 mRNA (PMID 25613284)
- [Tetradecanoylphorbol Acetate co-treated with Ionomycin] results in decreased expression of RAB44 mRNA (PMID 25613284)
- [Tetradecanoylphorbol Acetate co-treated with Ionomycin] results in decreased expression of RAB4A mRNA (PMID 25613284)
- [Tetradecanoylphorbol Acetate co-treated with Ionomycin] results in decreased expression of RAB5B mRNA (PMID 25613284)
- [Tetradecanoylphorbol Acetate co-treated with Ionomycin] results in decreased expression of RAB5C mRNA (PMID 25613284)
- [Tetradecanoylphorbol Acetate co-treated with Ionomycin] results in decreased expression of RAB8B mRNA (PMID 25613284)
- [Tetradecanoylphorbol Acetate co-treated with Ionomycin] results in increased expression of RABEPK mRNA (PMID 25613284)
- [Tetradecanoylphorbol Acetate co-treated with Ionomycin] results in increased expression of RABGGTB mRNA (PMID 25613284)
- [Tetradecanoylphorbol Acetate co-treated with Ionomycin] results in decreased expression of RAC2 mRNA (PMID 25613284)
- [Tetradecanoylphorbol Acetate co-treated with Ionomycin] results in increased expression of RACK1 mRNA (PMID 25613284)
- [Tetradecanoylphorbol Acetate co-treated with Ionomycin] results in increased expression of RAD1 mRNA (PMID 25613284)
- [Tetradecanoylphorbol Acetate co-treated with Ionomycin] results in increased expression of RAD18 mRNA (PMID 25613284)
- [Tetradecanoylphorbol Acetate co-treated with Ionomycin] affects the expression of RAD50 mRNA (PMID 25613284)
- [Tetradecanoylphorbol Acetate co-treated with Ionomycin] results in increased expression of RAD51 mRNA (PMID 25613284)
- [Tetradecanoylphorbol Acetate co-treated with Ionomycin] results in increased expression of RAD51AP1 mRNA (PMID 25613284)
- [Tetradecanoylphorbol Acetate co-treated with Ionomycin] results in increased expression of RAD54B mRNA (PMID 25613284)
- [Tetradecanoylphorbol Acetate co-treated with Ionomycin] results in increased expression of RAD54L2 mRNA (PMID 25613284)
- [Tetradecanoylphorbol Acetate co-treated with Ionomycin] results in decreased expression of RAI14 mRNA (PMID 25613284)
- [Tetradecanoylphorbol Acetate co-treated with Ionomycin] results in decreased expression of RALGAPA2 mRNA (PMID 25613284)
- [Tetradecanoylphorbol Acetate co-treated with Ionomycin] results in increased expression of RALGAPB mRNA (PMID 25613284)
- [Tetradecanoylphorbol Acetate co-treated with Ionomycin] results in decreased expression of RAMP1 mRNA (PMID 25613284)
- [Tetradecanoylphorbol Acetate co-treated with Ionomycin] results in increased expression of RANGAP1 mRNA (PMID 25613284)
- [Tetradecanoylphorbol Acetate co-treated with Ionomycin] results in increased expression of RAP1B mRNA (PMID 25613284)
- [Tetradecanoylphorbol Acetate co-treated with Ionomycin] results in decreased expression of RAP2B mRNA (PMID 25613284)
- [Tetradecanoylphorbol Acetate co-treated with Ionomycin] results in increased expression of RAPH1 mRNA (PMID 25613284)
- [Tetradecanoylphorbol Acetate co-treated with Ionomycin] results in increased expression of RARS1 mRNA (PMID 25613284)
- [Tetradecanoylphorbol Acetate co-treated with Ionomycin] results in decreased expression of RARS2 mRNA (PMID 25613284)
- [Tetradecanoylphorbol Acetate co-treated with Ionomycin] results in increased expression of RASGEF1B mRNA (PMID 25613284)
- [Tetradecanoylphorbol Acetate co-treated with Ionomycin] results in decreased expression of RASGRP2 mRNA (PMID 25613284)
- [Tetradecanoylphorbol Acetate co-treated with Ionomycin] results in decreased expression of RASGRP3 mRNA (PMID 25613284)
- [Tetradecanoylphorbol Acetate co-treated with Ionomycin] results in decreased expression of RASGRP4 mRNA (PMID 25613284)
- [Tetradecanoylphorbol Acetate co-treated with Ionomycin] affects the expression of RASL11A mRNA (PMID 25613284)
- [Tetradecanoylphorbol Acetate co-treated with Ionomycin] results in decreased expression of RASSF2 mRNA (PMID 25613284)
- [Tetradecanoylphorbol Acetate co-treated with Ionomycin] results in decreased expression of RASSF4 mRNA (PMID 25613284)
- [Tetradecanoylphorbol Acetate co-treated with Ionomycin] results in decreased expression of RASSF5 mRNA (PMID 25613284)
- [Tetradecanoylphorbol Acetate co-treated with Ionomycin] results in increased expression of RASSF8 mRNA (PMID 25613284)
- [Tetradecanoylphorbol Acetate co-treated with Ionomycin] results in decreased expression of RAVER1 mRNA (PMID 25613284)
- [Tetradecanoylphorbol Acetate co-treated with Ionomycin] results in decreased expression of RB1 mRNA (PMID 25613284)
- [Tetradecanoylphorbol Acetate co-treated with Ionomycin] results in decreased expression of RB1CC1 mRNA (PMID 25613284)
- [Tetradecanoylphorbol Acetate co-treated with Ionomycin] results in decreased expression of RBCK1 mRNA (PMID 25613284)
- [Tetradecanoylphorbol Acetate co-treated with Ionomycin] results in increased expression of RBKS mRNA (PMID 25613284)
- [Tetradecanoylphorbol Acetate co-treated with Ionomycin] results in decreased expression of RBL2 mRNA (PMID 25613284)
- [Tetradecanoylphorbol Acetate co-treated with Ionomycin] results in increased expression of RBM15B mRNA (PMID 25613284)
- [Tetradecanoylphorbol Acetate co-treated with Ionomycin] results in increased expression of RBM17 mRNA (PMID 25613284)
- [Tetradecanoylphorbol Acetate co-treated with Ionomycin] results in increased expression of RBM19 mRNA (PMID 25613284)
- [Tetradecanoylphorbol Acetate co-treated with Ionomycin] results in decreased expression of RBM23 mRNA (PMID 25613284)
- [Tetradecanoylphorbol Acetate co-treated with Ionomycin] results in decreased expression of RBM26 mRNA (PMID 25613284)
- [Tetradecanoylphorbol Acetate co-treated with Ionomycin] results in increased expression of RBM28 mRNA (PMID 25613284)
- [Tetradecanoylphorbol Acetate co-treated with Ionomycin] results in decreased expression of RBM33 mRNA (PMID 25613284)
- [Tetradecanoylphorbol Acetate co-treated with Ionomycin] results in increased expression of RBM34 mRNA (PMID 25613284)
- [Tetradecanoylphorbol Acetate co-treated with Ionomycin] results in decreased expression of RBM47 mRNA (PMID 25613284)
- [Tetradecanoylphorbol Acetate co-treated with Ionomycin] results in decreased expression of RBM5 mRNA (PMID 25613284)
- [Tetradecanoylphorbol Acetate co-treated with Ionomycin] results in increased expression of RBM8A mRNA (PMID 25613284)
- [Tetradecanoylphorbol Acetate co-treated with Ionomycin] results in decreased expression of RBMS1 mRNA (PMID 25613284)
- [Tetradecanoylphorbol Acetate co-treated with Ionomycin] results in decreased expression of RBP4 mRNA (PMID 25613284)
- [Tetradecanoylphorbol Acetate co-treated with Ionomycin] results in increased expression of RBPJ mRNA (PMID 25613284)
- [Tetradecanoylphorbol Acetate co-treated with Ionomycin] results in decreased expression of RBPMS mRNA (PMID 25613284)
- [Tetradecanoylphorbol Acetate co-treated with Ionomycin] results in increased expression of RBX1 mRNA (PMID 25613284)
- [Tetradecanoylphorbol Acetate co-treated with Ionomycin] results in increased expression of RC3H1 mRNA (PMID 25613284)
- [Tetradecanoylphorbol Acetate co-treated with Ionomycin] results in decreased expression of RC3H2 mRNA (PMID 25613284)
- [Tetradecanoylphorbol Acetate co-treated with Ionomycin] results in increased expression of RCAN1 mRNA (PMID 25613284)
- [Tetradecanoylphorbol Acetate co-treated with Ionomycin] results in decreased expression of RCAN3 mRNA (PMID 25613284)
- [Tetradecanoylphorbol Acetate co-treated with Ionomycin] results in increased expression of RCC1 mRNA (PMID 25613284)
- [Tetradecanoylphorbol Acetate co-treated with Ionomycin] results in increased expression of RCC1L mRNA (PMID 25613284)
- [Tetradecanoylphorbol Acetate co-treated with Ionomycin] results in increased expression of RCL1 mRNA (PMID 25613284)
- [Tetradecanoylphorbol Acetate co-treated with Ionomycin] results in increased expression of RCN1 mRNA (PMID 25613284)
- [Tetradecanoylphorbol Acetate co-treated with Ionomycin] results in increased expression of RCN2 mRNA (PMID 25613284)
- [Tetradecanoylphorbol Acetate co-treated with Ionomycin] results in decreased expression of RCSD1 mRNA (PMID 25613284)
- [Tetradecanoylphorbol Acetate co-treated with Ionomycin] results in increased expression of RD3 mRNA (PMID 25613284)
- [Tetradecanoylphorbol Acetate co-treated with Ionomycin] results in increased expression of RDH11 mRNA (PMID 25613284)
- [Tetradecanoylphorbol Acetate co-treated with Ionomycin] results in decreased expression of RDH8 mRNA (PMID 25613284)
- [Tetradecanoylphorbol Acetate co-treated with Ionomycin] results in increased expression of RDX mRNA (PMID 25613284)
- [Tetradecanoylphorbol Acetate co-treated with Ionomycin] results in decreased expression of REC8 mRNA (PMID 25613284)
- [Tetradecanoylphorbol Acetate co-treated with Ionomycin] results in increased expression of REEP3 mRNA (PMID 25613284)
- [Tetradecanoylphorbol Acetate co-treated with Ionomycin] results in increased expression of REEP4 mRNA (PMID 25613284)
- [Tetradecanoylphorbol Acetate co-treated with Ionomycin] results in increased expression of REL mRNA (PMID 25613284)
- [Tetradecanoylphorbol Acetate co-treated with Ionomycin] results in decreased expression of RELB mRNA (PMID 25613284)
- [Tetradecanoylphorbol Acetate co-treated with Ionomycin] results in increased expression of REM1 mRNA (PMID 25613284)
- [Tetradecanoylphorbol Acetate co-treated with Ionomycin] results in increased expression of REPS1 mRNA (PMID 25613284)
- [Tetradecanoylphorbol Acetate co-treated with Ionomycin] results in decreased expression of RESF1 mRNA (PMID 25613284)
- [Tetradecanoylphorbol Acetate co-treated with Ionomycin] results in increased expression of RETN mRNA (PMID 25613284)
- [Tetradecanoylphorbol Acetate co-treated with Ionomycin] results in decreased expression of RETREG1 mRNA (PMID 25613284)
- [Tetradecanoylphorbol Acetate co-treated with Ionomycin] results in decreased expression of RETREG2 mRNA (PMID 25613284)
- [Tetradecanoylphorbol Acetate co-treated with Ionomycin] results in decreased expression of RETREG3 mRNA (PMID 25613284)
- [Tetradecanoylphorbol Acetate co-treated with Ionomycin] results in decreased expression of REV3L mRNA (PMID 25613284)
- [Tetradecanoylphorbol Acetate co-treated with Ionomycin] results in increased expression of RFC1 mRNA (PMID 25613284)
- [Tetradecanoylphorbol Acetate co-treated with Ionomycin] results in increased expression of RFC3 mRNA (PMID 25613284)
- [Tetradecanoylphorbol Acetate co-treated with Ionomycin] results in increased expression of RFC4 mRNA (PMID 25613284)
- [Tetradecanoylphorbol Acetate co-treated with Ionomycin] results in increased expression of RFC5 mRNA (PMID 25613284)
- [Tetradecanoylphorbol Acetate co-treated with Ionomycin] affects the expression of RFESD mRNA (PMID 25613284)
- [Tetradecanoylphorbol Acetate co-treated with Ionomycin] results in decreased expression of RFLNB mRNA (PMID 25613284)
- [Tetradecanoylphorbol Acetate co-treated with Ionomycin] results in decreased expression of RFTN1 mRNA (PMID 25613284)
- [Tetradecanoylphorbol Acetate co-treated with Ionomycin] results in decreased expression of RFX2 mRNA (PMID 25613284)
- [Tetradecanoylphorbol Acetate co-treated with Ionomycin] results in decreased expression of RFX5 mRNA (PMID 25613284)
- [Tetradecanoylphorbol Acetate co-treated with Ionomycin] results in increased expression of RFXAP mRNA (PMID 25613284)
- [Tetradecanoylphorbol Acetate co-treated with Ionomycin] results in increased expression of RGCC mRNA (PMID 25613284)
- [Tetradecanoylphorbol Acetate co-treated with Ionomycin] results in decreased expression of RGMB mRNA (PMID 25613284)
- [Tetradecanoylphorbol Acetate co-treated with Ionomycin] results in decreased expression of RGP1 mRNA (PMID 25613284)
- [Tetradecanoylphorbol Acetate co-treated with Ionomycin] results in increased expression of RGS1 mRNA (PMID 25613284)
- [Tetradecanoylphorbol Acetate co-treated with Ionomycin] results in decreased expression of RGS10 mRNA (PMID 25613284)
- [Tetradecanoylphorbol Acetate co-treated with Ionomycin] results in decreased expression of RGS14 mRNA (PMID 25613284)
- [Tetradecanoylphorbol Acetate co-treated with Ionomycin] results in decreased expression of RGS18 mRNA (PMID 25613284)
- [Tetradecanoylphorbol Acetate co-treated with Ionomycin] results in increased expression of RGS2 mRNA (PMID 25613284)
- [Tetradecanoylphorbol Acetate co-treated with Ionomycin] results in decreased expression of RHBDD1 mRNA (PMID 25613284)
- [Tetradecanoylphorbol Acetate co-treated with Ionomycin] results in decreased expression of RHBDL3 mRNA (PMID 25613284)
- [Tetradecanoylphorbol Acetate co-treated with Ionomycin] results in increased expression of RHEB mRNA (PMID 25613284)
- [Tetradecanoylphorbol Acetate co-treated with Ionomycin] results in decreased expression of RHOH mRNA (PMID 25613284)
- [Tetradecanoylphorbol Acetate co-treated with Ionomycin] results in decreased expression of RHOU mRNA (PMID 25613284)
- [Tetradecanoylphorbol Acetate co-treated with Ionomycin] results in increased expression of RHPN2 mRNA (PMID 25613284)
- [Tetradecanoylphorbol Acetate co-treated with Ionomycin] results in decreased expression of RICTOR mRNA (PMID 25613284)
- [Tetradecanoylphorbol Acetate co-treated with Ionomycin] affects the expression of RIDA mRNA (PMID 25613284)
- [Tetradecanoylphorbol Acetate co-treated with Ionomycin] results in decreased expression of RIGI mRNA (PMID 25613284)
